A compound

[Properties]
Formula: C45H72N7O19P3S
Exact mass: 1139.3817
Mol weight: 1140.08

[Reactions]
this compound + NAD+ <=> 7alpha-Hydroxy-3-oxochol-4-en-24-oyl-CoA + NADH + H+ (R12110, EC 1.3.1.115)

This compound is 7alpha-Hydroxy-3-oxochol-24-oyl-CoA.
KEGG compound C21909
Also called: 3-Oxochenodeoxycholoyl-CoA
